A KEGG ortholog group

## Reactions catalysed
- UDP-D-glucuronate + G00158 <=> UDP + G00159 (R05931)
- UDP-D-glucuronate + G00160 <=> UDP + G00180 (R05933)
- UDP-glucuronate + N-Acetyl-beta-D-galactosaminyl-(1->4)-beta-D-glucuronosylproteoglycan <=> UDP + beta-D-Glucuronosyl-(1->3)-N-acetyl-beta-D-galactosaminyl-(1->4)-beta-D-glucuronosylproteoglycan (R07336)

## Pathways
- Glycosaminoglycan biosynthesis - chondroitin sulfate / dermatan sulfate (map00532)
- Metabolic pathways (map01100)

## Modules
- Glycosaminoglycan biosynthesis, chondroitin sulfate backbone (M00058)

## Functional classification
- KEGG Orthology (KO) > Brite Hierarchies > Protein families: metabolism > Glycosyltransferases
- Enzymes > 2. Transferases > 2.4  Glycosyltransferases > 2.4.1  Hexosyltransferases > 2.4.1.226  N-acetylgalactosaminyl-proteoglycan 3-beta-glucuronosyltransferase
- Glycosyltransferases > Glycan extension > O-Glycan
- Glycosyltransferase reactions [br08203.html] > Glucuronyltransferase reactions

The ortholog described above: chondroitin polymerizing factor 2
KEGG ortholog K03419
Symbol: CHPF2
EC: 2.4.1.226

## Genes in model organisms
- Homo sapiens (human): CHPF2
- Mus musculus (house mouse): Chpf2
- Rattus norvegicus (rat): Chpf2
- Danio rerio (zebrafish): chpf2

## Cross-references
- GO: 0050510
- CAZy: GT7 GT31

## References
- Gotoh M et al. Molecular cloning and characterization of a novel chondroitin sulfate glucuronyltransferase that transfers glucuronic acid to N-acetylgalactosamine. J Biol Chem 277:38179-88 (2002) doi:10.1074/jbc.M202601200
